A pathway in Saccharomyces cerevisiae.

Steps of the pathway:
- 5 is linked to 5
- 5 is linked to 3
- 3 is linked to 3
- dsDNA -> 5
- TATA is linked to 3
- TATA is linked to 5
- 3 is linked to 5

Also drawn, without a connecting line: TAF5; SUA7; KIN28; TAF6; GTF2H1; TAF7; GTF2H2; GTF2E1; RPA190; RPO21; POLR2K; RET1; TAF9; TFB4; GTF2E2; RPA135; RPB2; RPB8; POLR3D; ILK; TFB2; RPC19; RPB3; POLR2I; POLR3E; TAF12; SSL2; Polr1e; RPB5; RPB11; RPC25; TOA2; TAF13; RAD3; RPO26; RPC11; CCL1; RPB7; TFG2; TFB3; SPT15

Gene products (31): TAF7, RET1, RPB3, RPC11, RPA190, TFB3, RPB11, SPT15, RPB7, RAD3, SUA7, RPB2, SSL2, TFB2, RPO21, RPB8, RPB5, KIN28, TAF13, CCL1, TOA2, TAF5, RPC19, TFB4, RPO26, TFG2, RPA135, TAF6, TAF9, RPC25, TAF12

Pathway name: Eukaryotic transcription initiation
Organism: Saccharomyces cerevisiae. WikiPathways WP425.
Classified as: transcription pathway

In eukaryotes, RNA polymerase, and therefore the initiation of transcription, requires the presence of a core promoter sequence in the DNA. RNA polymerase is able to bind to core promoters in the presence of various specific transcription factors. The most common type of core promoter in eukaryotes is a short DNA sequence known as a TATA box. The TATA box, as a core promoter, is the binding site for a transcription factor known as TATA binding protein (TBP), which is itself a subunit of another transcription factor, called Transcription Factor II D (TFIID). After TFIID binds to the TATA box via the TBP, five more transcription factors and RNA polymerase combine around the TATA box in a series of stages to form a preinitiation complex. One transcription factor, DNA helicase, has helicase activity and so is involved in the separating of opposing strands of double-stranded DNA to provide access to a single-stranded DNA template. However, only a low, or basal, rate of transcription is driven by the preinitiation complex alone. Other proteins known as activators and repressors, along with any associated coactivators or corepressors, are responsible for modulating transcription rate.

Source: Wikipedia)

Diagram labels: Transcription Initiation Factors (TIFs); TFIID; TFIIB; TFIIH; RNA polymerase I; RNA polymerase II; RNA polymerase III; (large ribosomal RNAs); (mRNA, snRNPs); (small stable RNAs); TFIIE; TFIIA; TFIIF; TATA Box binding; protein; RNA pol II; Gene Regulatory Proteins; (recognize surface DNA geometry); TATA; Steps 1) TBP binds TATA box; Steps 2) Association of TIFs and RNA polymerase; Steps 3) DNA melting by association with TFIIH; Steps 4) Transcription elongation by NTPs; Steps 5) RNA elongation with CDT phosphorylation
References:
- Lemon B et al. (2000) Orchestrated response: a symphony of transcription factors for gene control. Genes Dev. PMID 11040209
- Lee TI et al. (1998) Regulation of gene expression by TBP-associated proteins. Genes Dev. PMID 9585500